4-(((6-((5-cyclopropyl-3-(2,6-dichlorophenyl)-4-isoxazolyl)methoxy)-2-(trifluoromethyl)-3-pyridinyl)methylamino)methyl)benzoic acid
Macaca fascicularis, Comparative Toxicogenomics Database, MeSH C000598201

Interactions in context:
- 4-(((6-((5-cyclopropyl-3-(2,6-dichlorophenyl)-4-isoxazolyl)methoxy)-2-(trifluoromethyl)-3-pyridinyl)methylamino)methyl)benzoic acid binds to and results in increased activity of NR1H4 protein (PMID 22918042)
